GNAI1: innate immunity interactions
Curated in InnateDB. Organism: Homo sapiens.

Complex of 3 interactors (physical association). bioluminescence resonance energy transfer, epithelial cell, embryonic kidney cell line, PMID 23250758